Regulon: XylR regulon
Species: Rhizobium etli CFN 42
Database: RegPrecise 3
Biological process: Xylose utilization
Effector: Xylose
Regulator family: ROK
Regulator locus tag: RHE_CH03171
Regulog: XylR - Rhizobiales
Regulator type: Transcription factor
Regulation mode: repressor
Size: 4 genes in 2 operons
Method: comparative genomics reconstruction; positions are relative to the first gene's start codon

Regulated operons:
Operon xylR
  Site: ATTTTCTCGACAGTCGAGAAATT at -244 (score 4.9)
  xylR (RHE_CH03171): Xylose repressor XylR, ROK family
Operon xylF-xylH-xylG
  Site: AATTTCTCGACTGTCGAGAAAAT at -104 (score 4.9)
  xylF (RHE_CH03172): Xylose ABC transporter, periplasmic xylose-binding protein XylF
  xylH (RHE_CH03173): Xylose ABC transporter, permease protein XylH
  xylG (RHE_CH03174): Xylose ABC transporter, ATP-binding protein XylG
